RHEA:67512: 1-nonadecanoyl-sn-glycero-3-phosphocholine + 1',3'-bis-[1,2-di-(9Z,12Z-octadecadienoyl)-sn-glycero-3-phospho]-glycerol = 1-nonadecanoyl-2-(9Z,12Z-octadecadienoyl)-sn-glycero-3-phosphocholine + 1'-[1,2-di-(9Z,12Z-octadecadienoyl)-sn-glycero-3-phospho]-3'-[1-(9Z,12Z-octadecadienoyl)-sn-glycero-3-phospho]-glycerol

Left side:
- 1-nonadecanoyl-sn-glycero-3-phosphocholine: CHEBI:131989; formula C27H56NO7P, charge 0; SMILES CCCCCCCCCCCCCCCCCCC(=O)OC[C@@H](O)COP(=O)([O-])OCC[N+](C)(C)C
- 1',3'-bis-[1,2-di-(9Z,12Z-octadecadienoyl)-sn-glycero-3-phospho]-glycerol [tetralinoleoyl cardiolipin(2−)]: CHEBI:83581; formula C81H140O17P2, charge -2; SMILES CCCCC/C=C\C/C=C\CCCCCCCC(=O)OC[C@H](COP(=O)([O-])OCC(O)COP(=O)([O-])OC[C@@H](COC(=O)CCCCCCC/C=C\C/C=C\CCCCC)OC(=O)CCCCCCC/C=C\C/C=C\CCCCC)OC(=O)CCCCCCC/C=C\C/C=C\CCCCC
Right side:
- 1-nonadecanoyl-2-(9Z,12Z-octadecadienoyl)-sn-glycero-3-phosphocholine [1-nonadecanoyl-2-linoleoyl-sn-glycero-3-phosphocholine]: CHEBI:172374; formula C45H86NO8P, charge 0; SMILES CCCCC/C=C\C/C=C\CCCCCCCC(=O)O[C@H](COC(=O)CCCCCCCCCCCCCCCCCC)COP(=O)([O-])OCC[N+](C)(C)C
- 1'-[1,2-di-(9Z,12Z-octadecadienoyl)-sn-glycero-3-phospho]-3'-[1-(9Z,12Z-octadecadienoyl)-sn-glycero-3-phospho]-glycerol [trilinoleoyl 2-monolysocardiolipin(2−)]: CHEBI:83580; formula C63H110O16P2, charge -2; SMILES CCCCC/C=C\C/C=C\CCCCCCCC(=O)OC[C@@H](O)COP(=O)([O-])OCC(O)COP(=O)([O-])OC[C@@H](COC(=O)CCCCCCC/C=C\C/C=C\CCCCC)OC(=O)CCCCCCC/C=C\C/C=C\CCCCC
Reaction SMILES (left to right): CCCCCCCCCCCCCCCCCCC(=O)OC[C@@H](O)COP(=O)([O-])OCC[N+](C)(C)C.CCCCC/C=C\C/C=C\CCCCCCCC(=O)OC[C@H](COP(=O)([O-])OCC(O)COP(=O)([O-])OC[C@@H](COC(=O)CCCCCCC/C=C\C/C=C\CCCCC)OC(=O)CCCCCCC/C=C\C/C=C\CCCCC)OC(=O)CCCCCCC/C=C\C/C=C\CCCCC>>[H][C@@](COC(=O)CCCCCCCCCCCCCCCCCC)(COP(=O)([O-])OCC[N+](C)(C)C)OC(=O)CCCCCCC/C=C\C/C=C\CCCCC.CCCCC/C=C\C/C=C\CCCCCCCC(=O)OC[C@@H](O)COP(=O)([O-])OCC(O)COP(=O)([O-])OC[C@@H](COC(=O)CCCCCCC/C=C\C/C=C\CCCCC)OC(=O)CCCCCCC/C=C\C/C=C\CCCCC
Status: approved, chemically balanced.
Specific form of: 1'-[1,2-diacyl-sn-glycero-3-phospho],3'-[1-acyl-sn-glycero-3-phospho]-glycerol + a 1,2-diacyl-sn-glycero-3-phosphocholine = a cardiolipin + a 1-acyl-sn-glycero-3-phosphocholine (RHEA:33731)

Literature: PMID:22941046
